Data on one enzyme class from the literature (BRENDA)

Localisation in Rattus norvegicus: endoplasmic reticulum [Mokashi 2003]

Enzyme: EC 1.6.4.2: glutathione reductase (NADPH).

References:
[Mokashi 2003] Mokashi, V.; Li, L.; Porter, T.D. Cytochrome b5 reductase and cytochrome b5 support the CYP2E1-mediated activation of nitrosamines in a recombinant Ames test (2003), Arch. Biochem. Biophys., 412, 147-152.